Pathway: tetrahydrofolate interconversion
Organism: Campylobacter fetus subsp. fetus (strain 82-40)

Class: One-carbon metabolism

Member: Bifunctional protein FolD, gene folD (CFF8240_1174), UniProt A0RQ49, EC 1.5.1.5, 3.5.4.9
  (6R)-5,10-methylene-5,6,7,8-tetrahydrofolate + NADP(+) = (6R)-5,10-methenyltetrahydrofolate + NADPH [RHEA:22812]
  (6R)-5,10-methenyltetrahydrofolate + H2O = (6R)-10-formyltetrahydrofolate + H(+) [RHEA:23700]
  Function: Catalyzes the oxidation of 5,10-methylenetetrahydrofolate to 5,10-methenyltetrahydrofolate and then the hydrolysis of 5,10-methenyltetrahydrofolate to 10-formyltetrahydrofolate.
  Evidence for the pathway: by sequence model
Member: Serine hydroxymethyltransferase, gene glyA (CFF8240_1141), UniProt A0RQ16, EC 2.1.2.1
  (6R)-5,10-methylene-5,6,7,8-tetrahydrofolate + glycine + H2O = (6S)-5,6,7,8-tetrahydrofolate + L-serine [RHEA:15481]
  Cofactors: pyridoxal 5'-phosphate
  Location: Cytoplasm
  Evidence for the pathway: by sequence model
